The Vancomycin-sensitivity protein (SanA) Family (TC 9.B.114)

Transporter Classification Database family. Class 9: Incompletely Characterized Transport Systems; subclass 9.B: Putative transport proteins. 1 transport systems.

9.B.114.1.1  1 TMS SanA (YeiF) compliments the permeability defects of a vancomycin-susceptible mutant.
  Example: SanA of E. coli (P0AFY2) [Bacteria]
  Substrates: vancomycin
  Protein: sanA (P0AFY2) - Peptidoglycan biosynthesis regulator SanA - Escherichia coli (strain K12) - 2 TMS - Cell inner membrane / Single-pass membrane protein
  PMIDs: 8550448, 9278503, 16738553, 1567863
  Pfam: PF02698